Compound: (R)-3-Hydroxybutanoyl-CoA
KEGG compound C03561
Also called: (3R)-3-Hydroxybutanoyl-CoA

Properties:
- Formula: C25H42N7O18P3S
- Exact mass: 853.1520
- Mol weight: 853.63

Reactions:
- (R)-3-Hydroxybutanoyl-CoA + NADP+ <=> Acetoacetyl-CoA + NADPH + H+ (R01977, EC 1.1.1.36)
- (R)-3-Hydroxybutanoyl-CoA <=> Crotonoyl-CoA + H2O (R03027, EC 4.2.1.55)
- (S)-3-Hydroxybutanoyl-CoA <=> (R)-3-Hydroxybutanoyl-CoA (R03276, EC 5.1.2.3)
- n (R)-3-Hydroxybutanoyl-CoA <=> Poly-beta-hydroxybutyrate + n CoA (R04254, EC 2.3.1.304)

Pathways:
- Fatty acid degradation (map00071)
- Glyoxylate and dicarboxylate metabolism (map00630)
- Butanoate metabolism (map00650)
- Metabolic pathways (map01100)
- Microbial metabolism in diverse environments (map01120)
- Carbon metabolism (map01200)

Modules:
- Ethylmalonyl pathway (M00373)

Classification:
- Lipids > FA  Fatty acyls > FA07 Fatty esters > FA0705 Fatty acyl CoAs

Cross-references:
- PubChem: 6354
- ChEBI: 15452
- LIPIDMAPS: LMFA07050148
- J-GLOBAL: J2.742.980G
